PLEKHB1 (Homo sapiens): relations recorded in Comparative Toxicogenomics Database
Gene-to-gene relations here were derived automatically, often by joining two papers through a shared chemical. They need not mean that one gene acts on the other.

PLEKHB1 has its expression controlled by NOG [PMID 27188386]; TGFB1 [PMID 30165855].
PLEKHB1 is affected by 1-nitropyrene [PMID 19041380]; 17beta-estradiol [PMID 30165855]; 2,3,7,8-tetrachlorodibenzodioxine [PMID 21215274, 21632981]; 5-aza-2'-deoxycytidine [PMID 23300844]; 5-fluorouracil [PMID 16510598]; N(alpha)-methyl-L-tryptophan [PMID 31054353]; Resveratrol [PMID 23557933]; S-(1,2-dichlorovinyl)-L-cysteine [PMID 35811015]; acrylamide [PMID 32763439]; aristolochic acid A [PMID 33212167]; benzo[a]pyrene [PMID 20106945, 21632981, 22228805, 27901495]; bisphenol A [PMID 30903817, 31601247]; cisplatin [PMID 23300844]; copper(II) sulfate [PMID 19549813]; cyclosporin A [PMID 25562108]; dorsomorphin [PMID 27188386]; entinostat [PMID 27188386]; fulvestrant [PMID 31601247]; lead(0) [PMID 19921347, 28903495]; methylmercury chloride [PMID 28001369]; nickel atom [PMID 25583101]; pentanal [PMID 26079696]; phenylmercury acetate [PMID 26272509, 27188386]; polychlorobiphenyl [PMID 21334430]; propanal [PMID 26079696].
PLEKHB1 is affected by rotenone [PMID 28374803, 29955902]; sodium dodecyl sulfate [PMID 31734321]; sunitinib [PMID 31533062]; thimerosal [PMID 27188386]; valproic acid [PMID 23179753, 24383497, 25192806, 25979313, 27188386, 28001369 and 1 more]; vanadyl sulfate [PMID 16330358]; vorinostat [PMID 27188386].